Organism: Arabidopsis thaliana
Assembly: Heterooctamer

Components:
- PAT1H1 (Protein PAT1 homolog 1, UniProt F4J077), 1 copy
- LSM4 (Sm-like protein LSM4, UniProt F4K4E3), 1 copy
- LSM6B (Sm-like protein LSM36B, UniProt O22823), 1 copy
- LSM2 (Sm-like protein LSM2, UniProt Q1H595), 1 copy
- LSM1B (Sm-like protein LSM1B, UniProt Q8LFL8), 1 copy
- LSM5 (Sm-like protein LSM5, UniProt Q9FKB0), 1 copy
- LSM3A (Sm-like protein LSM3A, UniProt Q9LMN4), 1 copy
- LSM7 (Sm-like protein LSM7, UniProt Q9SI54), 1 copy

Evidence: biological system reconstruction evidence based on inference from background scientific knowledge used in manual assertion (ECO:0005547)
References: PMID 23221597, PMID 25603932, PMID 23620288

Complex: LSM1-7-PAT1 complex, variant LSM1B-LSM3A-LSM6B-PAT1H1
Complex Portal accession: CPX-1396

A cytoplasmic complex essential for P-body formation and deadenylation-dependent decapping of mRNA thereby regulating mRNA decay and subsequent degradation by the 5-to-3-prime pathway. Loss of LMS1 subunits leads to a range of severe developmental abnormalities.

Properties: Based on data from mammalian and yeast orthologues the LSM1-7 ring forms first and subsequently binds Pat1 and the relevant mRNA. Arabidopsis has 2 loci for LSM1, LSM3 & LSM6 each and 3 for PAT1 resulting in a large range of variants.

Gene Ontology: Lsm1-7-Pat1 complex (GO:1990726); mRNA binding (GO:0003729); deadenylation-dependent decapping of nuclear-transcribed mRNA (GO:0000290); P-body (GO:0000932)